Anemone purple anthocyanin 1
KEGG compound C12129

[Properties]
- Formula: C64H67O41
- Exact mass: 1491.3158
- Mol weight: 1492.1922

[Classification]
- Glycosides > O-glycosides > Anthocyanin glycosides > Glycosylated cyanidin

[Cross-references]
- PubChem: 14276
- ChEBI: 31220
- NIKKAJI: J2.780.827A
